Curated chemical-gene interactions, Comparative Toxicogenomics Database
Organism: Oryctolagus cuniculus

The compound results in increased expression of mRNA:
- IL6, TNF (PMID 21890516)

Interactions in context:
- pyrrolidine dithiocarbamic acid inhibits the reaction [the compound results in increased expression of IL6 mRNA] (PMID 21890516)
- Ro 106-9920 inhibits the reaction [the compound results in increased expression of IL6 mRNA] (PMID 21890516)
- Sulfasalazine inhibits the reaction [the compound results in increased expression of IL6 mRNA] (PMID 21890516)
- pyrrolidine dithiocarbamic acid inhibits the reaction [the compound results in increased expression of TNF mRNA] (PMID 21890516)
- Ro 106-9920 inhibits the reaction [the compound results in increased expression of TNF mRNA] (PMID 21890516)
- Sulfasalazine inhibits the reaction [the compound results in increased expression of TNF mRNA] (PMID 21890516)

Compound: riddelliine (MeSH C013672)
